Relations of Homo sapiens MAX in Comparative Toxicogenomics Database, through Pathway Commons
Gene-to-gene relations here were derived automatically, often by joining two papers through a shared chemical. They need not mean that one gene acts on the other.

MAX has its expression controlled by IGF1R [PMID 23094148]; NOG [PMID 27188386].
MAX is affected by 17beta-estradiol [PMID 15223131, 19167446, 20068009, 23094148, 31614463]; Arsenic Trioxide [PMID 26046465]; CH-223191 [PMID 28655636]; Copper [PMID 20971185, 30911355]; FR900359 [PMID 37730182]; N-methyl-N'-nitro-N-nitrosoguanidine [PMID 12634122]; Selenium [PMID 19244175]; Vincristine [PMID 23649840]; all-trans-retinoic acid [PMID 16054129]; atrazine [PMID 22378314]; benzo[a]pyrene diol epoxide I [PMID 19150397]; cadmium dichloride [PMID 32512071]; chelator [PMID 30911355]; coumestrol [PMID 19167446]; cyclosporin A [PMID 20106945]; dorsomorphin [PMID 27188386]; doxorubicin [PMID 29803840]; endosulfan [PMID 30090376]; fulvestrant [PMID 31601247]; genistein [PMID 26865667]; lead(0) [PMID 19921347]; silicon dioxide [PMID 25895662]; sunitinib [PMID 31533062]; thapsigargin [PMID 19442820]; valproic acid [PMID 22083351, 23179753, 25979313, 26272509, 27188386, 29154799].
MAX is affected by zoledronic acid [PMID 20977926].